Organism: Aromatoleum aromaticum (strain DSM 19018 / LMG 30748 / EbN1) (Azoarcus sp. (strain EbN1))

Sub-pathway: L-histidine from 5-phospho-alpha-D-ribose 1-diphosphate
Step 1 of 9: ATP phosphoribosyltransferase, gene hisG (AZOSEA06990), UniProt Q5P789, EC 2.4.2.17
  1-(5-phospho-beta-D-ribosyl)-ATP + diphosphate = 5-phospho-alpha-D-ribose 1-diphosphate + ATP [RHEA:18473]
  Location: Cytoplasm
  Evidence for the pathway: by sequence model
Step 1 of 9: ATP phosphoribosyltransferase regulatory subunit, gene hisZ (AZOSEA06650), UniProt Q5P7C3
  Location: Cytoplasm
  Function: Required for the first step of histidine biosynthesis. May allow the feedback regulation of ATP phosphoribosyltransferase activity by histidine.
  Evidence for the pathway: by sequence model
Step 2 of 9: Phosphoribosyl-ATP pyrophosphatase, gene hisE (AZOSEA06910), UniProt Q5P797, EC 3.6.1.31
  1-(5-phospho-beta-D-ribosyl)-ATP + H2O = 1-(5-phospho-beta-D-ribosyl)-5'-AMP + diphosphate + H(+) [RHEA:22828]
  Location: Cytoplasm
  Evidence for the pathway: by sequence model
Step 3 of 9: Phosphoribosyl-AMP cyclohydrolase, gene hisI (AZOSEA06920), UniProt Q5P796, EC 3.5.4.19
  1-(5-phospho-beta-D-ribosyl)-5'-AMP + H2O = 1-(5-phospho-beta-D-ribosyl)-5-[(5-phospho-beta-D-ribosylamino)methylideneamino]imidazole-4-carboxamide [RHEA:20049]
  Cofactors: Mg(2+), Zn(2+)
  Location: Cytoplasm
  Evidence for the pathway: by sequence model
Step 4 of 9: 1-(5-phosphoribosyl)-5-[(5-phosphoribosylamino)methylideneamino] imidazole-4-carboxamide isomerase, gene hisA (AZOSEA06940), UniProt Q5P794, EC 5.3.1.16
  1-(5-phospho-beta-D-ribosyl)-5-[(5-phospho-beta-D-ribosylamino)methylideneamino]imidazole-4-carboxamide = 5-[(5-phospho-1-deoxy-D-ribulos-1-ylimino)methylamino]-1-(5-phospho-beta-D-ribosyl)imidazole-4-carboxamide [RHEA:15469]
  Location: Cytoplasm
  Evidence for the pathway: by sequence model
Step 5 of 9: Imidazole glycerol phosphate synthase subunit HisF, gene hisF (AZOSEA06930), UniProt Q5P795, EC 4.3.2.10
  5-[(5-phospho-1-deoxy-D-ribulos-1-ylimino)methylamino]-1-(5-phospho-beta-D-ribosyl)imidazole-4-carboxamide + L-glutamine = D-erythro-1-(imidazol-4-yl)glycerol 3-phosphate + 5-amino-1-(5-phospho-beta-D-ribosyl)imidazole-4-carboxamide + L-glutamate + H(+) [RHEA:24793]
  Location: Cytoplasm
  Function: IGPS catalyzes the conversion of PRFAR and glutamine to IGP, AICAR and glutamate. The HisF subunit catalyzes the cyclization activity that produces IGP and AICAR from PRFAR using the ammonia provided by the HisH subunit.
  Evidence for the pathway: by sequence model
Step 5 of 9: Imidazole glycerol phosphate synthase subunit HisH, gene hisH (AZOSEA06950), UniProt Q5P793, EC 4.3.2.10, 3.5.1.2
  5-[(5-phospho-1-deoxy-D-ribulos-1-ylimino)methylamino]-1-(5-phospho-beta-D-ribosyl)imidazole-4-carboxamide + L-glutamine = D-erythro-1-(imidazol-4-yl)glycerol 3-phosphate + 5-amino-1-(5-phospho-beta-D-ribosyl)imidazole-4-carboxamide + L-glutamate + H(+) [RHEA:24793]
  L-glutamine + H2O = L-glutamate + NH4(+) [RHEA:15889]
  Location: Cytoplasm
  Function: IGPS catalyzes the conversion of PRFAR and glutamine to IGP, AICAR and glutamate. The HisH subunit catalyzes the hydrolysis of glutamine to glutamate and ammonia as part of the synthesis of IGP and AICAR. The resulting ammonia molecule is channeled to the active site of HisF.
  Evidence for the pathway: by sequence model
Step 6 of 9: Imidazoleglycerol-phosphate dehydratase, gene hisB (AZOSEA06960), UniProt Q5P792, EC 4.2.1.19
  D-erythro-1-(imidazol-4-yl)glycerol 3-phosphate = 3-(imidazol-4-yl)-2-oxopropyl phosphate + H2O [RHEA:11040]
  Location: Cytoplasm
  Evidence for the pathway: by sequence model
Step 7 of 9: Histidinol-phosphate aminotransferase, gene hisC (AZOSEA06970), UniProt Q5P791, EC 2.6.1.9
  L-histidinol phosphate + 2-oxoglutarate = 3-(imidazol-4-yl)-2-oxopropyl phosphate + L-glutamate [RHEA:23744]
  Cofactors: pyridoxal 5'-phosphate
  Evidence for the pathway: by sequence model
Step 9 of 9: Histidinol dehydrogenase, gene hisD (AZOSEA06980), UniProt Q5P790, EC 1.1.1.23
  L-histidinol + 2 NAD(+) + H2O = L-histidine + 2 NADH + 3 H(+) [RHEA:20641]
  Cofactors: Zn(2+)
  Evidence for the pathway: by sequence model

Pathway: L-histidine biosynthesis (amino-acid biosynthesis) in Aromatoleum aromaticum (strain DSM 19018 / LMG 30748 / EbN1) (Azoarcus sp. (strain EbN1)).
